Organism: Bacillus subtilis 168
Source: DBTBS 4.1

Genes
Genes Synonyms Direction Genome position Function COG ID
recU jopB + 2340802..2341422 COG3331R
ponA
+ 2341444..2344188 COG0744M

Operon evidence: lacZ transcriptional fusions
Reference: Popham DL & Setlow P (1995), Genbank L47838

Promoters

No Data

Terminator

Terminator sequence Absolute position Position from stop codon Free energy [kcal/mol] Downstream of
AAAAAGCCGTCACCTTTGGGGTGATGGCTTTTTTGGTACACAA
     >>>>>>>>>>   <<<<<<<<<<
2344197..2344219
9..31
-18.6
ponA

Regulated operon: recU-ponA
